Category: adherens junction
Organism: Homo sapiens
Source: Zhong2015, type

Members (6):
1. DLG1, DLG5, NECTIN2, NECTIN3, NECTIN4, VEZT